# cytochrome b6-f complex subunit 8
KEGG ortholog K03689
Symbol: petN

## Pathways
- Photosynthesis (map00195)
- Metabolic pathways (map01100)

## Modules
- Cytochrome b6f complex (M00162)

## Functional classification
- KEGG Orthology (KO) > Brite Hierarchies > Protein families: metabolism > Photosynthesis proteins
- Photosynthesis proteins > Photosystem and electron transport system > Cytochrome b6/f complex [OT]

## Genes in model organisms
- Arabidopsis thaliana (thale cress): petN
- Oryza sativa japonica (Japanese rice): petN
- Synechocystis sp. PCC 6803: ycf6

## References
- Hager M et al. Targeted inactivation of the smallest plastid genome-encoded open reading frame reveals a novel and essential subunit of the cytochrome b(6)f complex. EMBO J 18:5834-42 (1999) PMID:10545095 [Synechocystis]
